Hydropinosylvin biosynthesis in Pinus sylvestris (Scotch pine)

Class: Phytoalexin biosynthesis

Member: Pinosylvin synthase, UniProt Q02323, EC 2.3.1.146
  (E)-cinnamoyl-CoA + 3 malonyl-CoA + 3 H(+) = (E)-pinosylvin + 4 CO2 + 4 CoA [RHEA:12552] PMID:1426272
  3-phenylpropanoyl-CoA + 3 malonyl-CoA + 3 H(+) = dihydropinosylvin + 4 CO2 + 4 CoA [RHEA:46096] PMID:1426272
  Location: Cytoplasm
